Pathway figure: Biosynthetic pathway of aromatic amino acids (AAAs)
Paper: Effects of EPSPS Copy Number Variation (CNV) and Glyphosate Application on the Aromatic and Branched Chain Amino Acid Synthesis Pathways in Amaranthus palmeri. Manuel Fernández-Escalada, et al. Front Plant Sci. 2017;8:1970. PMC5696356, F1

Caption: Biosynthetic pathway of aromatic amino acids (AAAs). Consecutive enzymatic steps of pre-chorismate pathway: D-arabino-heptulosonate 7-phosphate synthase (DAHPS), dehydroquinate synthase (DHQS), 3-dehydroquinate dehydratase/shikimate dehydrogenase (DQSD), shikimate kinase (SK), 5-enolypyruvylshikimate 3-phosphate synthase (EPSPS), and chorismate synthase (CS); and post-chorismate pathway: anthranilate synthase (AS) chorismate mutase (CM) leading to the synthesis of tyrosine (TYR), phenylalanine (PHE), and tryptophan (TRP).
